Apoptosis of CD4+CD25high T Cells in Type 1 Diabetes May Be Partially Mediated by IL-2 Deprivation
Apoptosis of CD4+CD25high T Cells in Type 1 Diabetes May Be Partially Mediated by IL-2 Deprivation. Parthav Jailwala, et al. PLoS One. 2009;4(8):e6527. PMC2716541, F6

In the absence of cytokines or growth factors, the stress-induced PI3K-AKT pathway and the p53 pathway are activated. Downregulation of PI3K and AKT through inhibition by PTEN leads to translocation of dephosphorylated FOXO3A into the nucleus. Nuclear FOXO3A activates several pro-apoptotic genes (PUMA, BIM, SESN1, TNFRSF10B, CDKN1B, CITED2) and represses CCND2 (a cell cycle gene) by direct transcriptional control. Modulation of these FOXO3A targets then leads to cell cycle arrest and apoptosis. On the other hand, activation of p53 further represses AKT via induction of PTEN, and also leads to a cascade of expression changes in several apoptosis genes. Activation of p21 and the two GADD45 genes leads to cell cycle arrest at the G1 and G2 phases respectively. Ligation of TRAIL with TNFRSF10B (TRAILR) and activation of FAS on the surface of Tregs triggers the extrinsic apoptosis pathway, leading to the release of cytochrome c from the mitochondria and activation of the caspase cascade. This complex signaling involving cytokine-deprivation mediated activation of both the intrinsic pathway as well as the extrinsic pathway leads to increased Treg apoptosis in T1D subjects. Genes with red triangles were upregulated, while genes with green triangles were downregulated in Tregs from T1D subjects (|z-score|>20 on the array). This pathway diagram is constructed using known gene-gene interactions from the literature, for those genes that were discussed in this study either on the array, RT-PCR or under conditions of IL-2-deprivation.

Automatic matches of the figure's words to Homo sapiens gene names (unchecked): TNFRSF10B, GADD45A, PTEN, FAS, GADD45B, BCL2, SESN1, CITED2, CDKN1B, CCND2
